Predicted metabolic pathways of phylotype TM6SC1
Candidate phylum TM6 genome recovered from a hospital sink biofilm provides genomic insights into this uncultivated phylum. Jeffrey S. McLean, et al. Proc Natl Acad Sci U S A. 2013 Jun 25;110(26):E2390-E2399. PMC3696752, F5

Predicted metabolic pathways of phylotype TM6SC1. Predicted ABC transporters (e.g., amino acid importers, nucleotide/nucleoside importers, divalent ion importers) (red) as well as a cellobiose importer (orange). ATP-driven transporters are indicated by the ATP hydrolysis reaction. The copper ion transporting P-type ATPase is proposed to serve as both uptake and efflux systems, which is shown by a bidirectional arrow. Several protein-secretion components belonging to the type II secretion pathway; GSP and Sec proteins were identified as well as five prepilin related domains and a type IV pilB ATPase (green). A modified electron transport chain was also identified consisting of seven thioredoxins and five thioredoxin reductases, a V-type pyrophosphatase, an F-type ATPase synthase, and a protein disulfide reductase (DsbD) (blue). Thiolperoxidases (Bcp and bacterioferretine-like), superoxide dismutases (manganese and iron), were identified as cytosolic and periplasmic enzymes protecting against oxidative stress. A β-glucosidase that catalyzes the formation of β-d-glucose from disaccharides (e.g., cellobiose) was identified as well as all enzymes involved in the pentose phosphate pathway. However, other enzymes (e.g., enzymes from the Calvin cycle or the citric acid cycle) involved in the conversion of 3-glyceraldehyde-3-P could not be identified. Enzymes for de novo synthesis of amino acids were absent, however several amino acid importing membrane proteins (ABC transporters), and 14 cytosolic and proteolytic peptidases were identified, indicating that TM6 has a high capacity for amino acid scavenging.
